MNXR195890: R05846

Reaction: 4,21-Dehydrogeissoschizine = H(+) + cathenamine
Mass and charge balanced.
Compounds:
- 4,21-Dehydrogeissoschizine (MNXM1368749; seedM:cpd02308), C21H23N2O3, charge 1, SMILES C/C=C1/C=[N+]2CCC3=C(NC4=CC=CC=C43)[C@@H]2C[C@@H]1C(C=O)C(=O)OC
- H(+) (MNXM1; mnx:PROTON), H, charge 1, SMILES [H+]
- cathenamine (MNXM5660; chebi:3472), C21H22N2O3, charge 0, SMILES COC(=O)C1=CO[C@@H](C)C2=CN3CCC4=C(NC5=CC=CC=C54)[C@@H]3C[C@H]12

The same reaction in each source database:
- ModelSEED rxn04078 (R05846): 4,21-Dehydrogeissoschizine = H+ + Cathenamine
